DNA replication/ based on similarity

Organism: Bacillus subtilis 168
Source: SubtiWiki functional category

Genes and their functions:
- yorI (BSU_20370): unknown
- yorL (BSU_20340): unknown
   EC: 2.7.7.7
   reaction: Deoxynucleoside triphosphate + DNA(n) => diphosphate + DNA(n+1) (according to UniProt)
- ypdQ (BSU_21990): unknown

Parent categories: Information processing > Genetics
